RHEA:64740: S-(1-hydroxy-3-methylhexan-3-yl)-L-cysteine + H2O = 3-methyl-3-sulfanylhexan-1-ol + pyruvate + NH4(+)

Left side:
- S-(1-hydroxy-3-methylhexan-3-yl)-L-cysteine [S-(1-hydroxy-3-methylhexan-3-yl)-L-cysteine zwitterion]: CHEBI:145805; formula C10H21NO3S, charge 0; SMILES CCCC(C)(CCO)SC[C@H]([NH3+])C(=O)[O-]
- H2O [water]: CHEBI:15377; formula H2O, charge 0; SMILES O
Right side:
- 3-methyl-3-sulfanylhexan-1-ol: CHEBI:146780; formula C7H16OS, charge 0; SMILES CCCC(C)(S)CCO
- pyruvate: CHEBI:15361; formula C3H3O3, charge -1; SMILES CC(=O)C(=O)[O-]
- NH4(+) [ammonium]: CHEBI:28938; formula H4N, charge 1; SMILES [NH4+]
Reaction SMILES (left to right): CCCC(C)(CCO)SC[C@H]([NH3+])C(=O)[O-].[H]O[H]>>CCCC(C)(S)CCO.CC(=O)C(=O)[O-].[H][N+]([H])([H])[H]
Status: approved, chemically balanced.
Gene Ontology function: GO:0047804 cysteine-S-conjugate beta-lyase activity
Cross-references: MetaCyc RXN-19544
Comment: Multi-step reaction: RHEA:64764 + RHEA:40667 + RHEA:40671.
Specific form of: an S-substituted L-cysteine + H2O = a thiol + pyruvate + NH4(+) (RHEA:18121)

Enzymes curated in Swiss-Prot (1 proteins, 1 organisms):
- Corynebacterium striatum: metC, Cysteine-S-conjugate beta-lyase (Q64HC5; physiological direction left-to-right; experimental; PMID:17191898, PMID:18515361)

Literature: PMID:17191898, PMID:18515361
